Organism: Lactococcus lactis subsp. cremoris (strain SK11)

Sub-pathway: XMP from xanthine
Step 1 of 1: Xanthine phosphoribosyltransferase, gene xpt (LACR_1265), UniProt Q02Z29, EC 2.4.2.22
  XMP + diphosphate = xanthine + 5-phospho-alpha-D-ribose 1-diphosphate [RHEA:10800]
  Location: Cytoplasm
  Function: Converts the preformed base xanthine, a product of nucleic acid breakdown, to xanthosine 5'-monophosphate (XMP), so it can be reused for RNA or DNA synthesis.
  Evidence for the pathway: by sequence model

Pathway: XMP biosynthesis via salvage pathway (purine metabolism) in Lactococcus lactis subsp. cremoris (strain SK11).
